Heterotrimeric GPCR signaling pathway (through G alpha q, PLC beta and ERK cascade) ( GPCR signaling (G alpha q) ) (part 12 of 14)
Source: INOH, through Pathway Commons. Organism: Homo sapiens.
The pairs below are inferred automatically from reactions and complexes. Any citations are for those, not for the pair itself. Where INOH names a whole class, such as kinases, every member is listed, tested or not.

Network:
- Found in complexes with one another: FGF4, GRM3 [PMID 14734786].
- Found in complexes with one another: FGF5, GRM3 [PMID 14734786].
- Found in complexes with one another: FGF6, GRM3 [PMID 14734786].
- Found in complexes with one another: FGF7, GRM3 [PMID 14734786].
- Found in complexes with one another: FGF8, GRM3 [PMID 14734786].
- Found in complexes with one another: FGF9, GRM3 [PMID 14734786].
- Found in complexes with one another: FSHB, GRM3 [PMID 14734786].
- Found in complexes with one another: GAL, GRM3 [PMID 14734786].
- Found in complexes with one another: GAST, GRM3 [PMID 14734786].
- Found in complexes with one another: GCG, GRM3 [PMID 14734786].
- Found in complexes with one another: GDF10, GRM3 [PMID 14734786].
- Found in complexes with one another: GDF11, GRM3 [PMID 14734786].
- Found in complexes with one another: GDF2, GRM3 [PMID 14734786].
- Found in complexes with one another: GDF3, GRM3 [PMID 14734786].
- Found in complexes with one another: GDF5, GRM3 [PMID 14734786].
- Found in complexes with one another: GDF6, GRM3 [PMID 14734786].
- Found in complexes with one another: GDF7, GRM3 [PMID 14734786].
- Found in complexes with one another: GDF9, GRM3 [PMID 14734786].
- Found in complexes with one another: GDNF, GRM3 [PMID 14734786].
- Found in complexes with one another: GH1, GRM3 [PMID 14734786].
- Found in complexes with one another: GHRH, GRM3 [PMID 14734786].
- Found in complexes with one another: GIP, GRM3 [PMID 14734786].
- Found in complexes with one another: GNRH1, GRM3 [PMID 14734786].
- Found in complexes with one another: GRM3, GRP [PMID 14734786].
- Found in complexes with one another: GRM3, HBEGF [PMID 14734786].
- Found in complexes with one another: GRM3, HGF [PMID 14734786].
- Found in complexes with one another: GRM3, IFNA1 [PMID 14734786].
- Found in complexes with one another: GRM3, IFNA10 [PMID 14734786].
- Found in complexes with one another: GRM3, IFNA13 [PMID 14734786].
- Found in complexes with one another: GRM3, IFNA14 [PMID 14734786].
- Found in complexes with one another: GRM3, IFNA16 [PMID 14734786].
- Found in complexes with one another: GRM3, IFNA17 [PMID 14734786].
- Found in complexes with one another: GRM3, IFNA2 [PMID 14734786].
- Found in complexes with one another: GRM3, IFNA21 [PMID 14734786].
- Found in complexes with one another: GRM3, IFNA4 [PMID 14734786].
- Found in complexes with one another: GRM3, IFNA5 [PMID 14734786].
- Found in complexes with one another: GRM3, IFNA6 [PMID 14734786].
- Found in complexes with one another: GRM3, IFNA7 [PMID 14734786].
- Found in complexes with one another: GRM3, IFNA8 [PMID 14734786].
- Found in complexes with one another: GRM3, IFNB1 [PMID 14734786].
- Found in complexes with one another: GRM3, IFNG [PMID 14734786].
- Found in complexes with one another: GRM3, IFNW1 [PMID 14734786].
- Found in complexes with one another: GRM3, IGF1 [PMID 14734786].
- Found in complexes with one another: GRM3, IGF2 [PMID 14734786].
- Found in complexes with one another: GRM3, IHH [PMID 14734786].
- Found in complexes with one another: GRM3, IL10 [PMID 14734786].
- Found in complexes with one another: GRM3, IL11 [PMID 14734786].
- Found in complexes with one another: GRM3, IL12A [PMID 14734786].
- Found in complexes with one another: GRM3, IL12B [PMID 14734786].
- Found in complexes with one another: GRM3, IL13 [PMID 14734786].
- Found in complexes with one another: GRM3, IL15 [PMID 14734786].
- Found in complexes with one another: GRM3, IL16 [PMID 14734786].
- Found in complexes with one another: GRM3, IL17A [PMID 14734786].
- Found in complexes with one another: GRM3, IL18 [PMID 14734786].
- Found in complexes with one another: GRM3, IL1A [PMID 14734786].
- Found in complexes with one another: GRM3, IL1B [PMID 14734786].
- Found in complexes with one another: GRM3, IL3 [PMID 14734786].
- Found in complexes with one another: GRM3, IL4 [PMID 14734786].
- Found in complexes with one another: GRM3, IL5 [PMID 14734786].
- Found in complexes with one another: GRM3, IL6 [PMID 14734786].
- Found in complexes with one another: GRM3, IL7 [PMID 14734786].
- Found in complexes with one another: GRM3, IL9 [PMID 14734786].
- Found in complexes with one another: GRM3, INHA [PMID 14734786].
- Found in complexes with one another: GRM3, INHBA [PMID 14734786].
- Found in complexes with one another: GRM3, INHBB [PMID 14734786].
- Found in complexes with one another: GRM3, INHBC [PMID 14734786].
- Found in complexes with one another: GRM3, INHBE [PMID 14734786].
- Found in complexes with one another: GRM3, INS [PMID 14734786].
- Found in complexes with one another: GRM3, JAG1 [PMID 14734786].
- Found in complexes with one another: GRM3, JAG2 [PMID 14734786].
- Found in complexes with one another: GRM3, KITLG [PMID 14734786].
- Found in complexes with one another: GRM3, KNG1 [PMID 14734786].
- Found in complexes with one another: GRM3, LEP [PMID 14734786].
- Found in complexes with one another: GRM3, LHB [PMID 14734786].
- Found in complexes with one another: GRM3, LIF [PMID 14734786].
- Found in complexes with one another: GRM3, LTA [PMID 14734786].
- Found in complexes with one another: GRM3, MLN [PMID 14734786].
- Found in complexes with one another: GRM3, MSTN [PMID 14734786].
- Found in complexes with one another: GRM3, NDP [PMID 14734786].
- Found in complexes with one another: GRM3, NGF [PMID 14734786].
- Found in complexes with one another: GRM3, NODAL [PMID 14734786].
- Found in complexes with one another: GRM3, NPPA [PMID 14734786].
- Found in complexes with one another: GRM3, NPY [PMID 14734786].
- Found in complexes with one another: GRM3, NRG1 [PMID 14734786].
- Found in complexes with one another: GRM3, NRG2 [PMID 14734786].
- Found in complexes with one another: GRM3, NRG3 [PMID 14734786].
- Found in complexes with one another: GRM3, NRG4 [PMID 14734786].
- Found in complexes with one another: GRM3, NTF3 [PMID 14734786].
- Found in complexes with one another: GRM3, NTF4 [PMID 14734786].
- Found in complexes with one another: GRM3, OXT [PMID 14734786].
- Found in complexes with one another: GRM3, PDGFA [PMID 14734786].
- Found in complexes with one another: GRM3, PDGFB [PMID 14734786].
- Found in complexes with one another: GRM3, POMC [PMID 14734786].
- Found in complexes with one another: GRM3, PPY [PMID 14734786].
- Found in complexes with one another: GRM3, PRL [PMID 14734786].
- Found in complexes with one another: GRM3, PRLH [PMID 14734786].
- Found in complexes with one another: GRM3, PYY [PMID 14734786].
- Found in complexes with one another: GRM3, SCT [PMID 14734786].
- Found in complexes with one another: GRM3, SHH [PMID 14734786].
- Found in complexes with one another: GRM3, SST [PMID 14734786].
- Found in complexes with one another: GRM3, TAC1 [PMID 14734786].
- Found in complexes with one another: GRM3, TAC3 [PMID 14734786].
- Found in complexes with one another: GRM3, TGFA [PMID 14734786].
- Found in complexes with one another: GRM3, TGFB1 [PMID 14734786].
- Found in complexes with one another: GRM3, TGFB2 [PMID 14734786].
- Found in complexes with one another: GRM3, TGFB3 [PMID 14734786].
- Found in complexes with one another: GRM3, THPO [PMID 14734786].
- Found in complexes with one another: GRM3, TNF [PMID 14734786].
- Found in complexes with one another: GRM3, TNFSF10 [PMID 14734786].
- Found in complexes with one another: GRM3, TRH [PMID 14734786].
- Found in complexes with one another: GRM3, TSHB [PMID 14734786].
- Found in complexes with one another: GRM3, TXLNA [PMID 14734786].
- Found in complexes with one another: GRM3, VEGFA [PMID 14734786].
- Found in complexes with one another: GRM3, VEGFB [PMID 14734786].
- Found in complexes with one another: GRM3, VEGFC [PMID 14734786].
- Found in complexes with one another: GRM3, VEGFD [PMID 14734786].
- Found in complexes with one another: GRM3, VIP [PMID 14734786].
- Found in complexes with one another: GRM3, WNT1 [PMID 14734786].
- Found in complexes with one another: GRM3, WNT10A [PMID 14734786].
- Found in complexes with one another: GRM3, WNT10B [PMID 14734786].
- Found in complexes with one another: GRM3, WNT11 [PMID 14734786].
- Found in complexes with one another: GRM3, WNT16 [PMID 14734786].
- Found in complexes with one another: GRM3, WNT2 [PMID 14734786].
- Found in complexes with one another: GRM3, WNT2B [PMID 14734786].
- Found in complexes with one another: GRM3, WNT3 [PMID 14734786].
- Found in complexes with one another: GRM3, WNT3A [PMID 14734786].
- Found in complexes with one another: GRM3, WNT4 [PMID 14734786].
- Found in complexes with one another: GRM3, WNT5A [PMID 14734786].
- Found in complexes with one another: GRM3, WNT5B [PMID 14734786].
- Found in complexes with one another: GRM3, WNT6 [PMID 14734786].
- Found in complexes with one another: GRM3, WNT7A [PMID 14734786].
- Found in complexes with one another: GRM3, WNT7B [PMID 14734786].
- Found in complexes with one another: GRM3, WNT8A [PMID 14734786].
- Found in complexes with one another: GRM3, WNT8B [PMID 14734786].
- Found in complexes with one another: GRM3, WNT9A [PMID 14734786].
- Found in complexes with one another: GRM3, WNT9B [PMID 14734786].
- Found in complexes with one another: GNAQ, GNB3, GNGT2, GRM4 [PMID 14734786].
- Found in complexes with one another: GNB5, GRM4 [PMID 14734786].
- Found in complexes with one another: AGT, GRM4 [PMID 14734786].
- Found in complexes with one another: AREG, GRM4 [PMID 14734786].
- Found in complexes with one another: AVP, GRM4 [PMID 14734786].
- Found in complexes with one another: BDNF, GRM4 [PMID 14734786].
- Found in complexes with one another: BMP10, GRM4 [PMID 14734786].
- Found in complexes with one another: BMP15, GRM4 [PMID 14734786].
- Found in complexes with one another: BMP2, GRM4 [PMID 14734786].
- Found in complexes with one another: BMP3, GRM4 [PMID 14734786].
- Found in complexes with one another: BMP4, GRM4 [PMID 14734786].
- Found in complexes with one another: BMP5, GRM4 [PMID 14734786].
- Found in complexes with one another: BMP6, GRM4 [PMID 14734786].
- Found in complexes with one another: BMP7, GRM4 [PMID 14734786].
- Found in complexes with one another: BMP8B, GRM4 [PMID 14734786].
- Found in complexes with one another: BTC, GRM4 [PMID 14734786].
- Found in complexes with one another: CALCA, GRM4 [PMID 14734786].
- Found in complexes with one another: CALCB, GRM4 [PMID 14734786].
- Found in complexes with one another: CCK, GRM4 [PMID 14734786].
- Found in complexes with one another: CD40LG, GRM4 [PMID 14734786].
- Found in complexes with one another: CD80, GRM4 [PMID 14734786].
- Found in complexes with one another: CD86, GRM4 [PMID 14734786].
- Found in complexes with one another: CGA, GRM4 [PMID 14734786].
- Found in complexes with one another: CRH, GRM4 [PMID 14734786].
- Found in complexes with one another: CSF2, GRM4 [PMID 14734786].
- Found in complexes with one another: CSF3, GRM4 [PMID 14734786].
- Found in complexes with one another: CXCL8, GRM4 [PMID 14734786].
- Found in complexes with one another: DBI, GRM4 [PMID 14734786].
- Found in complexes with one another: DHH, GRM4 [PMID 14734786].
- Found in complexes with one another: DLL1, GRM4 [PMID 14734786].
- Found in complexes with one another: DLL3, GRM4 [PMID 14734786].
- Found in complexes with one another: DLL4, GRM4 [PMID 14734786].
- Found in complexes with one another: EDN1, GRM4 [PMID 14734786].
- Found in complexes with one another: EDN2, GRM4 [PMID 14734786].
- Found in complexes with one another: EDN3, GRM4 [PMID 14734786].
- Found in complexes with one another: EGF, GRM4 [PMID 14734786].
- Found in complexes with one another: EPO, GRM4 [PMID 14734786].
- Found in complexes with one another: EREG, GRM4 [PMID 14734786].
- Found in complexes with one another: FASLG, GRM4 [PMID 14734786].
- Found in complexes with one another: FGF1, GRM4 [PMID 14734786].
- Found in complexes with one another: FGF10, GRM4 [PMID 14734786].
- Found in complexes with one another: FGF11, GRM4 [PMID 14734786].
- Found in complexes with one another: FGF13, GRM4 [PMID 14734786].
- Found in complexes with one another: FGF14, GRM4 [PMID 14734786].
- Found in complexes with one another: FGF16, GRM4 [PMID 14734786].
- Found in complexes with one another: FGF17, GRM4 [PMID 14734786].
- Found in complexes with one another: FGF18, GRM4 [PMID 14734786].
- Found in complexes with one another: FGF19, GRM4 [PMID 14734786].
- Found in complexes with one another: FGF2, GRM4 [PMID 14734786].
- Found in complexes with one another: FGF20, GRM4 [PMID 14734786].
- Found in complexes with one another: FGF21, GRM4 [PMID 14734786].
- Found in complexes with one another: FGF22, GRM4 [PMID 14734786].
- Found in complexes with one another: FGF23, GRM4 [PMID 14734786].
- Found in complexes with one another: FGF3, GRM4 [PMID 14734786].
- Found in complexes with one another: FGF4, GRM4 [PMID 14734786].
- Found in complexes with one another: FGF5, GRM4 [PMID 14734786].
- Found in complexes with one another: FGF6, GRM4 [PMID 14734786].
- Found in complexes with one another: FGF7, GRM4 [PMID 14734786].
- Found in complexes with one another: FGF8, GRM4 [PMID 14734786].
- Found in complexes with one another: FGF9, GRM4 [PMID 14734786].
- Found in complexes with one another: FSHB, GRM4 [PMID 14734786].
- Found in complexes with one another: GAL, GRM4 [PMID 14734786].
- Found in complexes with one another: GAST, GRM4 [PMID 14734786].
- Found in complexes with one another: GCG, GRM4 [PMID 14734786].
- Found in complexes with one another: GDF10, GRM4 [PMID 14734786].
- Found in complexes with one another: GDF11, GRM4 [PMID 14734786].
- Found in complexes with one another: GDF2, GRM4 [PMID 14734786].
- Found in complexes with one another: GDF3, GRM4 [PMID 14734786].
- Found in complexes with one another: GDF5, GRM4 [PMID 14734786].
- Found in complexes with one another: GDF6, GRM4 [PMID 14734786].
- Found in complexes with one another: GDF7, GRM4 [PMID 14734786].
- Found in complexes with one another: GDF9, GRM4 [PMID 14734786].
- Found in complexes with one another: GDNF, GRM4 [PMID 14734786].
- Found in complexes with one another: GH1, GRM4 [PMID 14734786].
- Found in complexes with one another: GHRH, GRM4 [PMID 14734786].
- Found in complexes with one another: GIP, GRM4 [PMID 14734786].
- Found in complexes with one another: GNRH1, GRM4 [PMID 14734786].
- Found in complexes with one another: GRM4, GRP [PMID 14734786].
- Found in complexes with one another: GRM4, HBEGF [PMID 14734786].
- Found in complexes with one another: GRM4, HGF [PMID 14734786].
- Found in complexes with one another: GRM4, IFNA1 [PMID 14734786].
- Found in complexes with one another: GRM4, IFNA10 [PMID 14734786].
- Found in complexes with one another: GRM4, IFNA13 [PMID 14734786].
- Found in complexes with one another: GRM4, IFNA14 [PMID 14734786].
- Found in complexes with one another: GRM4, IFNA16 [PMID 14734786].
- Found in complexes with one another: GRM4, IFNA17 [PMID 14734786].
- Found in complexes with one another: GRM4, IFNA2 [PMID 14734786].
- Found in complexes with one another: GRM4, IFNA21 [PMID 14734786].
- Found in complexes with one another: GRM4, IFNA4 [PMID 14734786].
- Found in complexes with one another: GRM4, IFNA5 [PMID 14734786].
- Found in complexes with one another: GRM4, IFNA6 [PMID 14734786].
- Found in complexes with one another: GRM4, IFNA7 [PMID 14734786].
- Found in complexes with one another: GRM4, IFNA8 [PMID 14734786].
- Found in complexes with one another: GRM4, IFNB1 [PMID 14734786].
- Found in complexes with one another: GRM4, IFNG [PMID 14734786].
- Found in complexes with one another: GRM4, IFNW1 [PMID 14734786].
- Found in complexes with one another: GRM4, IGF1 [PMID 14734786].
- Found in complexes with one another: GRM4, IGF2 [PMID 14734786].
- Found in complexes with one another: GRM4, IHH [PMID 14734786].
- Found in complexes with one another: GRM4, IL10 [PMID 14734786].
- Found in complexes with one another: GRM4, IL11 [PMID 14734786].
- Found in complexes with one another: GRM4, IL12A [PMID 14734786].
- Found in complexes with one another: GRM4, IL12B [PMID 14734786].
- Found in complexes with one another: GRM4, IL13 [PMID 14734786].
- Found in complexes with one another: GRM4, IL15 [PMID 14734786].
- Found in complexes with one another: GRM4, IL16 [PMID 14734786].
- Found in complexes with one another: GRM4, IL17A [PMID 14734786].
- Found in complexes with one another: GRM4, IL18 [PMID 14734786].
- Found in complexes with one another: GRM4, IL1A [PMID 14734786].
- Found in complexes with one another: GRM4, IL1B [PMID 14734786].
- Found in complexes with one another: GRM4, IL3 [PMID 14734786].
- Found in complexes with one another: GRM4, IL4 [PMID 14734786].
- Found in complexes with one another: GRM4, IL5 [PMID 14734786].
- Found in complexes with one another: GRM4, IL6 [PMID 14734786].
- Found in complexes with one another: GRM4, IL7 [PMID 14734786].
- Found in complexes with one another: GRM4, IL9 [PMID 14734786].
- Found in complexes with one another: GRM4, INHA [PMID 14734786].
- Found in complexes with one another: GRM4, INHBA [PMID 14734786].
- Found in complexes with one another: GRM4, INHBB [PMID 14734786].
- Found in complexes with one another: GRM4, INHBC [PMID 14734786].
- Found in complexes with one another: GRM4, INHBE [PMID 14734786].
- Found in complexes with one another: GRM4, INS [PMID 14734786].
- Found in complexes with one another: GRM4, JAG1 [PMID 14734786].
- Found in complexes with one another: GRM4, JAG2 [PMID 14734786].
- Found in complexes with one another: GRM4, KITLG [PMID 14734786].
- Found in complexes with one another: GRM4, KNG1 [PMID 14734786].
- Found in complexes with one another: GRM4, LEP [PMID 14734786].
- Found in complexes with one another: GRM4, LHB [PMID 14734786].
- Found in complexes with one another: GRM4, LIF [PMID 14734786].
- Found in complexes with one another: GRM4, LTA [PMID 14734786].
- Found in complexes with one another: GRM4, MLN [PMID 14734786].
- Found in complexes with one another: GRM4, MSTN [PMID 14734786].
- Found in complexes with one another: GRM4, NDP [PMID 14734786].
- Found in complexes with one another: GRM4, NGF [PMID 14734786].
- Found in complexes with one another: GRM4, NODAL [PMID 14734786].
- Found in complexes with one another: GRM4, NPPA [PMID 14734786].
- Found in complexes with one another: GRM4, NPY [PMID 14734786].
- Found in complexes with one another: GRM4, NRG1 [PMID 14734786].
- Found in complexes with one another: GRM4, NRG2 [PMID 14734786].
- Found in complexes with one another: GRM4, NRG3 [PMID 14734786].
- Found in complexes with one another: GRM4, NRG4 [PMID 14734786].
- Found in complexes with one another: GRM4, NTF3 [PMID 14734786].
- Found in complexes with one another: GRM4, NTF4 [PMID 14734786].
- Found in complexes with one another: GRM4, OXT [PMID 14734786].
- Found in complexes with one another: GRM4, PDGFA [PMID 14734786].
- Found in complexes with one another: GRM4, PDGFB [PMID 14734786].
- Found in complexes with one another: GRM4, POMC [PMID 14734786].
- Found in complexes with one another: GRM4, PPY [PMID 14734786].
- Found in complexes with one another: GRM4, PRL [PMID 14734786].
- Found in complexes with one another: GRM4, PRLH [PMID 14734786].
- Found in complexes with one another: GRM4, PYY [PMID 14734786].
- Found in complexes with one another: GRM4, SCT [PMID 14734786].
- Found in complexes with one another: GRM4, SHH [PMID 14734786].
- Found in complexes with one another: GRM4, SST [PMID 14734786].
- Found in complexes with one another: GRM4, TAC1 [PMID 14734786].
- Found in complexes with one another: GRM4, TAC3 [PMID 14734786].
- Found in complexes with one another: GRM4, TGFA [PMID 14734786].
- Found in complexes with one another: GRM4, TGFB1 [PMID 14734786].
- Found in complexes with one another: GRM4, TGFB2 [PMID 14734786].
- Found in complexes with one another: GRM4, TGFB3 [PMID 14734786].
- Found in complexes with one another: GRM4, THPO [PMID 14734786].
- Found in complexes with one another: GRM4, TNF [PMID 14734786].
- Found in complexes with one another: GRM4, TNFSF10 [PMID 14734786].
- Found in complexes with one another: GRM4, TRH [PMID 14734786].
- Found in complexes with one another: GRM4, TSHB [PMID 14734786].
- Found in complexes with one another: GRM4, TXLNA [PMID 14734786].
- Found in complexes with one another: GRM4, VEGFA [PMID 14734786].
- Found in complexes with one another: GRM4, VEGFB [PMID 14734786].
- Found in complexes with one another: GRM4, VEGFC [PMID 14734786].
- Found in complexes with one another: GRM4, VEGFD [PMID 14734786].
- Found in complexes with one another: GRM4, VIP [PMID 14734786].
- Found in complexes with one another: GRM4, WNT1 [PMID 14734786].
- Found in complexes with one another: GRM4, WNT10A [PMID 14734786].
- Found in complexes with one another: GRM4, WNT10B [PMID 14734786].
- Found in complexes with one another: GRM4, WNT11 [PMID 14734786].
- Found in complexes with one another: GRM4, WNT16 [PMID 14734786].
- Found in complexes with one another: GRM4, WNT2 [PMID 14734786].
- Found in complexes with one another: GRM4, WNT2B [PMID 14734786].
- Found in complexes with one another: GRM4, WNT3 [PMID 14734786].
- Found in complexes with one another: GRM4, WNT3A [PMID 14734786].
- Found in complexes with one another: GRM4, WNT4 [PMID 14734786].
- Found in complexes with one another: GRM4, WNT5A [PMID 14734786].
- Found in complexes with one another: GRM4, WNT5B [PMID 14734786].
- Found in complexes with one another: GRM4, WNT6 [PMID 14734786].
- Found in complexes with one another: GRM4, WNT7A [PMID 14734786].
- Found in complexes with one another: GRM4, WNT7B [PMID 14734786].
- Found in complexes with one another: GRM4, WNT8A [PMID 14734786].
- Found in complexes with one another: GRM4, WNT8B [PMID 14734786].
- Found in complexes with one another: GRM4, WNT9A [PMID 14734786].
- Found in complexes with one another: GRM4, WNT9B [PMID 14734786].
- Found in complexes with one another: GNAQ, GNB3, GNGT2, GRM5 [PMID 11672421, 14734786].
- Found in complexes with one another: GNB5, GRM5 [PMID 11672421, 14734786].
- Found in complexes with one another: AGT, GRM5 [PMID 14734786].
- Found in complexes with one another: AREG, GRM5 [PMID 14734786].
- Found in complexes with one another: AVP, GRM5 [PMID 14734786].
- Found in complexes with one another: BDNF, GRM5 [PMID 14734786].
- Found in complexes with one another: BMP10, GRM5 [PMID 14734786].
- Found in complexes with one another: BMP15, GRM5 [PMID 14734786].
- Found in complexes with one another: BMP2, GRM5 [PMID 14734786].
- Found in complexes with one another: BMP3, GRM5 [PMID 14734786].
- Found in complexes with one another: BMP4, GRM5 [PMID 14734786].
- Found in complexes with one another: BMP5, GRM5 [PMID 14734786].
- Found in complexes with one another: BMP6, GRM5 [PMID 14734786].
- Found in complexes with one another: BMP7, GRM5 [PMID 14734786].
- Found in complexes with one another: BMP8B, GRM5 [PMID 14734786].
- Found in complexes with one another: BTC, GRM5 [PMID 14734786].
- Found in complexes with one another: CALCA, GRM5 [PMID 14734786].
- Found in complexes with one another: CALCB, GRM5 [PMID 14734786].
- Found in complexes with one another: CCK, GRM5 [PMID 14734786].
- Found in complexes with one another: CD40LG, GRM5 [PMID 14734786].
- Found in complexes with one another: CD80, GRM5 [PMID 14734786].
- Found in complexes with one another: CD86, GRM5 [PMID 14734786].
- Found in complexes with one another: CGA, GRM5 [PMID 14734786].
- Found in complexes with one another: CRH, GRM5 [PMID 14734786].
- Found in complexes with one another: CSF2, GRM5 [PMID 14734786].
- Found in complexes with one another: CSF3, GRM5 [PMID 14734786].
- Found in complexes with one another: CXCL8, GRM5 [PMID 14734786].
- Found in complexes with one another: DBI, GRM5 [PMID 14734786].
- Found in complexes with one another: DHH, GRM5 [PMID 14734786].
- Found in complexes with one another: DLL1, GRM5 [PMID 14734786].
- Found in complexes with one another: DLL3, GRM5 [PMID 14734786].
- Found in complexes with one another: DLL4, GRM5 [PMID 14734786].
- Found in complexes with one another: EDN1, GRM5 [PMID 14734786].
- Found in complexes with one another: EDN2, GRM5 [PMID 14734786].
- Found in complexes with one another: EDN3, GRM5 [PMID 14734786].
- Found in complexes with one another: EGF, GRM5 [PMID 14734786].
- Found in complexes with one another: EPO, GRM5 [PMID 14734786].
- Found in complexes with one another: EREG, GRM5 [PMID 14734786].
- Found in complexes with one another: FASLG, GRM5 [PMID 14734786].
- Found in complexes with one another: FGF1, GRM5 [PMID 14734786].
- Found in complexes with one another: FGF10, GRM5 [PMID 14734786].
- Found in complexes with one another: FGF11, GRM5 [PMID 14734786].
- Found in complexes with one another: FGF13, GRM5 [PMID 14734786].
- Found in complexes with one another: FGF14, GRM5 [PMID 14734786].
- Found in complexes with one another: FGF16, GRM5 [PMID 14734786].
- Found in complexes with one another: FGF17, GRM5 [PMID 14734786].
- Found in complexes with one another: FGF18, GRM5 [PMID 14734786].
- Found in complexes with one another: FGF19, GRM5 [PMID 14734786].
- Found in complexes with one another: FGF2, GRM5 [PMID 14734786].
- Found in complexes with one another: FGF20, GRM5 [PMID 14734786].
- Found in complexes with one another: FGF21, GRM5 [PMID 14734786].
- Found in complexes with one another: FGF22, GRM5 [PMID 14734786].
- Found in complexes with one another: FGF23, GRM5 [PMID 14734786].
- Found in complexes with one another: FGF3, GRM5 [PMID 14734786].
- Found in complexes with one another: FGF4, GRM5 [PMID 14734786].
- Found in complexes with one another: FGF5, GRM5 [PMID 14734786].
- Found in complexes with one another: FGF6, GRM5 [PMID 14734786].
- Found in complexes with one another: FGF7, GRM5 [PMID 14734786].
- Found in complexes with one another: FGF8, GRM5 [PMID 14734786].
- Found in complexes with one another: FGF9, GRM5 [PMID 14734786].
- Found in complexes with one another: FSHB, GRM5 [PMID 14734786].
- Found in complexes with one another: GAL, GRM5 [PMID 14734786].
- Found in complexes with one another: GAST, GRM5 [PMID 14734786].
- Found in complexes with one another: GCG, GRM5 [PMID 14734786].
- Found in complexes with one another: GDF10, GRM5 [PMID 14734786].
- Found in complexes with one another: GDF11, GRM5 [PMID 14734786].
- Found in complexes with one another: GDF2, GRM5 [PMID 14734786].
- Found in complexes with one another: GDF3, GRM5 [PMID 14734786].
- Found in complexes with one another: GDF5, GRM5 [PMID 14734786].
- Found in complexes with one another: GDF6, GRM5 [PMID 14734786].
- Found in complexes with one another: GDF7, GRM5 [PMID 14734786].
- Found in complexes with one another: GDF9, GRM5 [PMID 14734786].
- Found in complexes with one another: GDNF, GRM5 [PMID 14734786].
- Found in complexes with one another: GH1, GRM5 [PMID 14734786].
- Found in complexes with one another: GHRH, GRM5 [PMID 14734786].
- Found in complexes with one another: GIP, GRM5 [PMID 14734786].
- Found in complexes with one another: GNRH1, GRM5 [PMID 14734786].
- Found in complexes with one another: GRM5, GRP [PMID 14734786].
- Found in complexes with one another: GRM5, HBEGF [PMID 14734786].
- Found in complexes with one another: GRM5, HGF [PMID 14734786].
- Found in complexes with one another: GRM5, IFNA1 [PMID 14734786].
- Found in complexes with one another: GRM5, IFNA10 [PMID 14734786].
- Found in complexes with one another: GRM5, IFNA13 [PMID 14734786].
- Found in complexes with one another: GRM5, IFNA14 [PMID 14734786].
- Found in complexes with one another: GRM5, IFNA16 [PMID 14734786].
- Found in complexes with one another: GRM5, IFNA17 [PMID 14734786].
- Found in complexes with one another: GRM5, IFNA2 [PMID 14734786].
- Found in complexes with one another: GRM5, IFNA21 [PMID 14734786].
- Found in complexes with one another: GRM5, IFNA4 [PMID 14734786].
- Found in complexes with one another: GRM5, IFNA5 [PMID 14734786].
- Found in complexes with one another: GRM5, IFNA6 [PMID 14734786].
- Found in complexes with one another: GRM5, IFNA7 [PMID 14734786].
- Found in complexes with one another: GRM5, IFNA8 [PMID 14734786].
- Found in complexes with one another: GRM5, IFNB1 [PMID 14734786].
- Found in complexes with one another: GRM5, IFNG [PMID 14734786].
- Found in complexes with one another: GRM5, IFNW1 [PMID 14734786].
- Found in complexes with one another: GRM5, IGF1 [PMID 14734786].
- Found in complexes with one another: GRM5, IGF2 [PMID 14734786].
- Found in complexes with one another: GRM5, IHH [PMID 14734786].
- Found in complexes with one another: GRM5, IL10 [PMID 14734786].
- Found in complexes with one another: GRM5, IL11 [PMID 14734786].